Data on one enzyme class from the literature (BRENDA)
Reaction: 2,3-bis-(O-phytanyl)-sn-glycerol 1-phosphate + 8 NAD(P)+ = 2,3-bis-(O-geranylgeranyl)-sn-glycerol 1-phosphate + 8 NAD(P)H + 8 H+

Xu, Q.; Eguchi, T.; Mathews, I.I.; Rife, C.L.; Chiu, H.J.; Farr, C.L.; Feuerhelm, J.; Jaroszewski, L.; Klock, H.E.; Knuth, M.W.; Miller, M.D.; Weekes, D.; Elsliger, M.A.; Deacon, A.M.; Godzik, A.; Lesley, S.A.; Wilson, I.A. Insights into substrate specificity of geranylgeranyl reductases revealed by the structure of digeranylgeranylglycerophospholipid reductase, an essential enzyme in the biosynthesis of archaeal membrane lipids (2010), J. Mol. Biol., 404, 403-417.
Organisms: Thermoplasma acidophilum
Natural substrates and products: 2,3-bis-O-geranylgeranyl-sn-glyceryl 1-phosphate + 8 NAD(P)H + 8 H+ -> 2,3-bis-O-phytanyl-sn-glycerol 1-phosphate + 8 NAD(P)+ (the enzyme catalyzes a critical step in the biosynthesis of archaeal membrane lipids. The saturation of hydrocarbon chains confers the ability to resist hydrolysis and oxidation and helps archaea withstand extreme conditions)
Cofactors: FAD (the sequence PxxYxWxFP defines a specificity pocket in the enzyme and precisely aligns the double bond of the geranyl group with respect to the FAD cofactor, thus providing a structural basis for the substrate specificity of geranylgeranyl reductases. FAD switches between two conformations that correspond to the reductive and oxidative half cycles. The structure provides evidence that substrate binding likely involves conformational changes, which are coupled to the two conformational states of the FAD)
Function: physiological function (the enzyme catalyzes a critical step in the biosynthesis of archaeal membrane lipids. The saturation of hydrocarbon chains confers the ability to resist hydrolysis and oxidation and helps archaea withstand extreme conditions)
Crystal structure: vapor-diffusion method, crystal structure at 1.6 A resolution, in complex with flavin adenine dinucleotide (FAD) and a bacterial lipid

Nishimura, Y.; Eguchi, T. Stereochemistry of reduction in digeranylgeranylglycerophospholipid reductase involved in the biosynthesis of archaeal membrane lipids from Thermoplasma acidophilum (2007), Bioorg. Chem., 35, 276-283.
Organisms: Thermoplasma acidophilum
Natural substrates and products: 2,3-bis-O-geranylgeranyl-sn-glycerol 1-phosphate + 8 NAD(P)H + 8 H+ -> 2,3-bis-O-phytanyl-sn-glycerol 1-phosphate + 8 NAD(P)+ (formation of 2,3-di-O-phytanylglyceryl phosphate, which is the basic core structure of archaeal membrane lipids)
Substrates and products: 2,3-bis-O-geranylgeranyl-sn-glycerol 1-phosphate + 8 NAD(P)H + 8 H+ -> 2,3-bis-O-phytanyl-sn-glycerol 1-phosphate + 8 NAD(P)+
Cofactors: FAD (the cofactor is bound to the enzyme in the ratio 1:1)
Subunits: x * 43000, SDS-PAGE
Molecular weight: 43000 Da (x * 43000, SDS-PAGE)
Cloning: expression in Escherichia coli Rosetta (DE3)

Nishimura, Y.; Eguchi, T. Biosynthesis of archaeal membrane lipids: digeranylgeranylglycerophospholipid reductase of the thermoacidophilic archaeon Thermoplasma acidophilum (2006), J. Biochem., 139, 1073-1081.
Organisms: Thermoplasma acidophilum
Natural substrates and products: 2,3-bis-O-geranylgeranyl-sn-glycerol 1-phosphate + 8 NAD(P)H + 8 H+ -> 2,3-bis-O-phytanyl-sn-glycerol 1-phosphate + 8 NAD(P)+ (formation of 2,3-di-O-phytanyl-sn-glyceryl phosphate (archaetidic acid), which is the basic core structure of archaeal membrane lipids)
Substrates and products: 2,3-bis-O-geranylgeranyl-sn-glycerol 1-phosphate + 8 NAD(P)H + 8 H+ -> 2,3-bis-O-phytanyl-sn-glycerol 1-phosphate + 8 NAD(P)+; 2,3-bis-O-phytyl-sn-glycero-phosphoethanolamine + NAD(P)H + H+ -> ?; 2,3-bis-O-phytyl-sn-glyceryl phosphate + NAD(P)H + H+ -> 2,3-bis-O-phytanyl-sn-glycerol 1-phosphate + NAD(P)+; 3-O-(2,3-bis-O-phytyl-sn-glycero-phospho)-sn-glycerol + NAD(P)H + H+ -> ?; neither 2,3-bis-O-geranylgeranylglycerol nor 2,3-bis-O-geranylgeranylglyceryl phosphate dimethyl ester is recognized as a substrate
Cofactors: FAD (required for activity); NAD(P)H (required for activity)
Metals and ions: the enzyme does not require metal ions for activity
Inhibitors (-): EDTA has little effect on activity
Specific activity: 0.0115 µmol/min/mg (pH 6.5, 50°C, substrate: 2,3-di-O-geranylgeranyl-sn-glycerol 1-phosphate)
Localisation: membrane (membrane associated protein)
Subunits: x * 45000, SDS-PAGE
Molecular weight: 45000 Da (x * 45000, SDS-PAGE)
pH optimum: 6.5 (assay at)
Temperature optimum: 50 °C (aassay at)

Enzyme: EC 1.3.1.101: 2,3-bis-O-geranylgeranyl-sn-glycerol 1-phosphate reductase [NAD(P)H].
Class: Oxidoreductases > Acting on the CH-CH group of donors > With NAD+ or NADP+ as acceptor
Synonyms: 2,3-digeranylgeranylglycerophospholipid reductase, DGGGPL reductase, digeranylgeranylglycerophospholipid reductase, Ta0516m
BRENDA pathways: lipid metabolism
MetaCyc pathways: archaetidylserine and archaetidylethanolamine biosynthesis
Xu 2010, Protein: Ta0516 (Q9HKS9)
Xu 2010, Names used: 2,3-digeranylgeranylglycerophospholipid reductase; digeranylgeranylglycerophospholipid reductase
Nishimura 2007, Protein: Ta0516 (Q9HKS9)
Nishimura 2007, Names used: DGGGPL reductase; Ta0516m
Nishimura 2006, Protein: Ta0516 (Q9HKS9)
Nishimura 2006, Names used: Ta0516m